MNXR118953: reaction in the MetaNetX namespace

Reaction: beta-D-mannose 6-phosphate (MNXM1103551) = alpha-D-mannose 6-phosphate (MNXM1364108) + 2 H(+) (MNXM1)
Mass and charge balanced.
EC numbers: 5.1.3

The same reaction in each source database:
- MetaCyc RXN-14815: alpha-D-mannopyranose 6-phosphate <=> beta-D-mannopyranose 6-phosphate
- ModelSEED rxn46570: D-mannose-6-phosphate = beta-D-mannopyranose 6-phosphate
